Organism: Yersinia pestis bv. Antiqua (strain Antiqua)

Sub-pathway: CDP-diacylglycerol from sn-glycerol 3-phosphate
Step 1 of 3: Glycerol-3-phosphate acyltransferase, gene plsB (YPA_3972), UniProt Q1C0T9, EC 2.3.1.15
  sn-glycerol 3-phosphate + an acyl-CoA = a 1-acyl-sn-glycero-3-phosphate + CoA [RHEA:15325]
  Location: Cell inner membrane; Peripheral membrane protein; Cytoplasmic side
  Evidence for the pathway: by sequence model

Pathway: CDP-diacylglycerol biosynthesis (phospholipid metabolism) in Yersinia pestis bv. Antiqua (strain Antiqua).
